Candidate Homo sapiens genes, from OCR of the figure and alias matching: TG, LCAT, LPL

Caption: The roles of lipoproteins in the exogenous, endogenous, and reverse cholesterol pathways. Exogenous lipoprotein pathway (orange background): Lipid metabolism starts after food intake when chylomicrons are formed in the small intestine through the exogenous lipoprotein pathway []. Endogenous lipoprotein pathway (green background): The liver takes up chylomicron remnants, and the endogenous lipoprotein pathway then begins with the formation of VLDLs. VLDLs mainly transport TG from the liver to other tissues, in this process converting to IDLs and LDLs through the emission of fatty acids, and an increase in their cholesterol content []. Reverse cholesterol transport (RCT) pathway (blue background): The RCT delivers cholesterol from peripheral tissues back to the liver in both a direct and indirect manner. While in the direct RCT pathway effluxed cellular cholesterol is loaded onto HDLs for transportation, in the indirect RCT pathway cholesterol from HDLs is exchanged for TGs and transported by chylomicrons, VLDLs, and IDLs [, ]. In lipoprotein particles, yellow circles represent lipids and blue lines represent proteins. Solid arrows represent paths through which changes in lipoproteins occur. Segmented arrows represent paths that fatty acids follow. Dotted arrows represent paths that CE and TG follow. CE: cholesterol esters; TG: triglycerides; FFA: free fatty acids; CETP: cholesterol ester transfer protein; HTGL: hepatic triglyceride lipase; LCAT: lecithin:cholesterol acyltransferase; LPL: lipoprotein lipase
Paper: DNA methylation and lipid metabolism: an EWAS of 226 metabolic measures. Monica del C. Gomez-Alonso, et al. Clin Epigenetics. 2021;13:7. PMC7789600, F2
Pathway figure: Roles of lipoproteins in the exogenous, endogenous, and reverse cholesterol pathways
